Choline (part 2 of 28)
Mus musculus, Comparative Toxicogenomics Database, MeSH D002794

- [Dietary Fats co-treated with Choline deficiency] results in decreased expression of AGXT mRNA (PMID 29246445)
- PANX1 gene mutant form inhibits the reaction [[Dietary Fats co-treated with Choline deficiency] results in decreased expression of AGXT mRNA] (PMID 29246445)
- [Choline deficiency co-treated with Folic Acid deficiency] affects the expression of AHCY mRNA (PMID 23439872)
- [Choline deficiency co-treated with Folic Acid deficiency co-treated with Methionine deficiency] results in decreased expression of AHCY mRNA (PMID 29127188)
- [Choline deficiency co-treated with Folic Acid deficiency] inhibits the reaction [CEBPB protein binds to AHCY promoter] (PMID 23439872)
- [Methionine deficiency co-treated with Choline deficiency co-treated with Folic Acid deficiency] results in decreased expression of AHCY mRNA (PMID 20938992)
- [Methionine deficiency co-treated with Choline deficiency co-treated with Folic Acid deficiency] results in increased methylation of AHCY gene (PMID 20938992)
- [Methionine deficiency co-treated with Choline deficiency co-treated with Folic Acid deficiency] results in increased expression of AHNAK mRNA (PMID 20938992)
- [Methionine deficiency co-treated with Choline deficiency co-treated with Folic Acid deficiency] results in decreased methylation of AHRR gene (PMID 20938992)
- [Methionine deficiency co-treated with Choline deficiency co-treated with Folic Acid deficiency] results in increased methylation of AHSA1 gene (PMID 20938992)
- [Methionine deficiency co-treated with Choline deficiency co-treated with Folic Acid deficiency] results in increased expression of AIG1 mRNA (PMID 20938992)
- [Methionine deficiency co-treated with Choline deficiency co-treated with Folic Acid deficiency] results in increased expression of AJUBA mRNA (PMID 20938992)
- [Methionine deficiency co-treated with Choline deficiency co-treated with Folic Acid deficiency] results in increased expression of AK1 mRNA (PMID 20938992)
- [Methionine deficiency co-treated with Choline deficiency co-treated with Folic Acid deficiency] results in increased methylation of AK2 gene (PMID 20938992)
- [Methionine deficiency co-treated with Choline deficiency co-treated with Folic Acid deficiency] results in decreased expression of AK4 mRNA (PMID 20938992)
- [Methionine deficiency co-treated with Choline deficiency co-treated with Folic Acid deficiency] results in increased expression of AK7 mRNA (PMID 20938992)
- [Methionine deficiency co-treated with Choline deficiency co-treated with Folic Acid deficiency] results in decreased expression of AKAP1 mRNA (PMID 20938992)
- [Methionine deficiency co-treated with Choline deficiency co-treated with Folic Acid deficiency] results in decreased methylation of AKAP5 gene (PMID 20938992)
- [Methionine deficiency co-treated with Choline deficiency co-treated with Folic Acid deficiency] results in decreased methylation of AKNA gene (PMID 20938992)
- [Methionine deficiency co-treated with Choline deficiency co-treated with Folic Acid deficiency] results in increased expression of AKR1B1 mRNA (PMID 20938992)
- [Methionine co-treated with Choline co-treated with Folic Acid co-treated with Betaine co-treated with Vitamin B 12 co-treated with Zinc co-treated with Phenobarbital] results in increased expression of AKR1B7 mRNA (PMID 33549593)
- [Methionine deficiency co-treated with Choline deficiency co-treated with Folic Acid deficiency] results in increased expression of AKR1B7 mRNA (PMID 20938992)
- [Methionine deficiency co-treated with Choline deficiency co-treated with Folic Acid deficiency] results in increased expression of AKR1B8 mRNA (PMID 20938992)
- [Choline deficiency co-treated with Folic Acid deficiency co-treated with Methionine deficiency] results in increased expression of AKR1C18 mRNA (PMID 29127188)
- [Methionine deficiency co-treated with Choline deficiency co-treated with Folic Acid deficiency] results in increased expression of AKR1C18 mRNA (PMID 20938992)
- [Dietary Fats co-treated with Choline deficiency] results in decreased expression of AKR1D1 mRNA (PMID 29246445)
- PANX1 gene mutant form inhibits the reaction [[Dietary Fats co-treated with Choline deficiency] results in decreased expression of AKR1D1 mRNA] (PMID 29246445)
- [Methionine deficiency co-treated with Choline deficiency co-treated with Folic Acid deficiency] results in increased methylation of AKTIP gene (PMID 20938992)
- [Methionine deficiency co-treated with Choline deficiency co-treated with Folic Acid deficiency] results in increased expression of ALDH18A1 mRNA (PMID 20938992)
- [Methionine deficiency co-treated with Choline deficiency co-treated with Folic Acid deficiency] results in increased expression of ALDH1A3 mRNA (PMID 20938992)
- [Methionine deficiency co-treated with Choline deficiency co-treated with Folic Acid deficiency] results in increased expression of ALDH1L2 mRNA (PMID 20938992)
- [Betaine co-treated with Choline co-treated with Folic Acid co-treated with Methionine co-treated with Vitamin B 12 co-treated with Zinc Sulfate co-treated with Ethanol] results in increased expression of ALDH2 protein (PMID 20118189)
- [Methionine deficiency co-treated with Choline deficiency co-treated with Folic Acid deficiency] results in decreased expression of ALDH2 mRNA (PMID 20938992)
- [Methionine deficiency co-treated with Choline deficiency co-treated with Folic Acid deficiency] results in increased expression of ALDH3B1 mRNA (PMID 20938992)
- [Methionine deficiency co-treated with Choline deficiency co-treated with Folic Acid deficiency] results in increased expression of ALDH3B2 mRNA (PMID 20938992)
- [Methionine deficiency co-treated with Choline deficiency co-treated with Folic Acid deficiency] results in decreased expression of ALDH4A1 mRNA (PMID 20938992)
- [Methionine deficiency co-treated with Choline deficiency co-treated with Folic Acid deficiency] results in increased methylation of ALDH7A1 gene (PMID 20938992)
- [Methionine deficiency co-treated with Choline deficiency co-treated with Folic Acid deficiency] results in increased methylation of ALDH9A1 gene (PMID 20938992)
- [Methionine deficiency co-treated with Choline deficiency co-treated with Folic Acid deficiency] results in increased methylation of ALK gene (PMID 20938992)
- [Methionine deficiency co-treated with Choline deficiency co-treated with Folic Acid deficiency] results in increased expression of ALOX5 mRNA (PMID 20938992)
- [Choline deficiency co-treated with Folic Acid deficiency co-treated with Methionine deficiency] results in increased expression of ALOX5AP mRNA (PMID 29127188)
- [Methionine deficiency co-treated with Choline deficiency co-treated with Folic Acid deficiency] results in increased expression of ALOX5AP mRNA (PMID 20938992)
- [Methionine deficiency co-treated with Choline deficiency co-treated with Folic Acid deficiency] results in increased methylation of ALX3 gene (PMID 20938992)
- [Methionine deficiency co-treated with Choline deficiency co-treated with Folic Acid deficiency] results in increased methylation of AMN gene (PMID 20938992)
- [Methionine deficiency co-treated with Choline deficiency co-treated with Folic Acid deficiency] results in increased methylation of AMOTL1 gene (PMID 20938992)
- [Methionine deficiency co-treated with Choline deficiency co-treated with Folic Acid deficiency] results in increased methylation of ANAPC5 gene (PMID 20938992)
- alisol B 23-acetate inhibits the reaction [[Methionine deficiency co-treated with Choline deficiency] results in increased expression of ANGPTL3 mRNA] (PMID 27773935)
- Chenodeoxycholic Acid inhibits the reaction [[Methionine deficiency co-treated with Choline deficiency] results in increased expression of ANGPTL3 mRNA] (PMID 27773935)
- [Methionine deficiency co-treated with Choline deficiency] results in increased expression of ANGPTL3 mRNA (PMID 27773935)
- [Methionine deficiency co-treated with Choline deficiency co-treated with Folic Acid deficiency] results in increased methylation of ANGPTL6 gene (PMID 20938992)
- [Methionine deficiency co-treated with Choline deficiency co-treated with Folic Acid deficiency] results in increased expression of ANK2 mRNA (PMID 20938992)
- [Methionine deficiency co-treated with Choline deficiency co-treated with Folic Acid deficiency] results in decreased methylation of ANKHD1 gene (PMID 20938992)
- [Methionine deficiency co-treated with Choline deficiency co-treated with Folic Acid deficiency] results in increased expression of ANKLE1 mRNA (PMID 20938992)
- [Methionine deficiency co-treated with Choline deficiency co-treated with Folic Acid deficiency] results in increased expression of ANKRD1 mRNA (PMID 20938992)
- [Methionine deficiency co-treated with Choline deficiency co-treated with Folic Acid deficiency] results in decreased methylation of ANKRD12 gene (PMID 20938992)
- [Methionine deficiency co-treated with Choline deficiency co-treated with Folic Acid deficiency] results in increased expression of ANKRD13B mRNA (PMID 20938992)
- [Methionine deficiency co-treated with Choline deficiency co-treated with Folic Acid deficiency] results in decreased methylation of ANKRD16 gene (PMID 20938992)
- [Methionine deficiency co-treated with Choline deficiency co-treated with Folic Acid deficiency] results in increased expression of ANKRD27 mRNA (PMID 20938992)
- [Methionine deficiency co-treated with Choline deficiency co-treated with Folic Acid deficiency] results in increased methylation of ANKRD27 gene (PMID 20938992)
- [Methionine deficiency co-treated with Choline deficiency co-treated with Folic Acid deficiency] results in increased methylation of ANKRD34A gene (PMID 20938992)
- [Methionine deficiency co-treated with Choline deficiency co-treated with Folic Acid deficiency] results in decreased methylation of ANKRD34B gene (PMID 20938992)
- [Methionine deficiency co-treated with Choline deficiency co-treated with Folic Acid deficiency] results in decreased methylation of ANKRD53 gene (PMID 20938992)
- [Methionine deficiency co-treated with Choline deficiency co-treated with Folic Acid deficiency] results in increased methylation of ANKS3 gene (PMID 20938992)
- [Methionine deficiency co-treated with Choline deficiency co-treated with Folic Acid deficiency] results in decreased expression of ANKS4B mRNA (PMID 20938992)
- [Methionine deficiency co-treated with Choline deficiency co-treated with Folic Acid deficiency] results in increased expression of ANKS6 mRNA (PMID 20938992)
- [Methionine deficiency co-treated with Choline deficiency co-treated with Folic Acid deficiency] results in decreased methylation of ANO1 gene (PMID 20938992)
- [Methionine deficiency co-treated with Choline deficiency co-treated with Folic Acid deficiency] results in increased expression of ANO1 mRNA (PMID 20938992)
- [Methionine deficiency co-treated with Choline deficiency co-treated with Folic Acid deficiency] results in increased expression of ANO10 mRNA (PMID 20938992)
- [Methionine deficiency co-treated with Choline deficiency co-treated with Folic Acid deficiency] results in increased expression of ANO2 mRNA (PMID 20938992)
- [Methionine deficiency co-treated with Choline deficiency co-treated with Folic Acid deficiency] results in increased expression of ANO6 mRNA (PMID 20938992)
- [Methionine deficiency co-treated with Choline deficiency co-treated with Folic Acid deficiency] results in increased methylation of ANO7 gene (PMID 20938992)
- [Methionine deficiency co-treated with Choline deficiency co-treated with Folic Acid deficiency] results in decreased methylation of ANP32B gene (PMID 20938992)
- [Methionine deficiency co-treated with Choline deficiency co-treated with Folic Acid deficiency] results in increased expression of ANTXR1 mRNA (PMID 20938992)
- [Methionine deficiency co-treated with Choline deficiency co-treated with Folic Acid deficiency] results in decreased methylation of ANTXR2 gene (PMID 20938992)
- [Methionine deficiency co-treated with Choline deficiency co-treated with Folic Acid deficiency] results in increased expression of ANXA1 mRNA (PMID 20938992)
- [Methionine deficiency co-treated with Choline deficiency co-treated with Folic Acid deficiency] results in decreased methylation of ANXA11 gene (PMID 20938992)
- [Methionine deficiency co-treated with Choline deficiency co-treated with Folic Acid deficiency] results in increased expression of ANXA13 mRNA (PMID 20938992)
- [Dietary Fats co-treated with Choline deficiency] results in increased expression of ANXA2 mRNA (PMID 29246445)
- [Methionine deficiency co-treated with Choline deficiency co-treated with Folic Acid deficiency] results in increased expression of ANXA2 mRNA (PMID 20938992)
- PANX1 gene mutant form inhibits the reaction [[Dietary Fats co-treated with Choline deficiency] results in increased expression of ANXA2 mRNA] (PMID 29246445)
- [Methionine deficiency co-treated with Choline deficiency co-treated with Folic Acid deficiency] results in increased expression of ANXA3 mRNA (PMID 20938992)
- [Dietary Fats co-treated with Choline deficiency] results in increased expression of ANXA5 mRNA (PMID 29246445)
- [Methionine deficiency co-treated with Choline deficiency co-treated with Folic Acid deficiency] results in increased expression of ANXA5 mRNA (PMID 20938992)
- PANX1 gene mutant form inhibits the reaction [[Dietary Fats co-treated with Choline deficiency] results in increased expression of ANXA5 mRNA] (PMID 29246445)
- [Methionine deficiency co-treated with Choline deficiency co-treated with Folic Acid deficiency] results in increased expression of AOAH mRNA (PMID 20938992)
- [Methionine deficiency co-treated with Choline deficiency co-treated with Folic Acid deficiency] results in increased expression of AOC1 mRNA (PMID 20938992)
- [Methionine deficiency co-treated with Choline deficiency co-treated with Folic Acid deficiency] results in increased methylation of AP1G1 gene (PMID 20938992)
- [Methionine deficiency co-treated with Choline deficiency co-treated with Folic Acid deficiency] results in increased expression of AP1M2 mRNA (PMID 20938992)
- [Methionine deficiency co-treated with Choline deficiency co-treated with Folic Acid deficiency] results in increased methylation of AP1M2 gene (PMID 20938992)
- [Methionine deficiency co-treated with Choline deficiency co-treated with Folic Acid deficiency] results in increased expression of AP1S2 mRNA (PMID 20938992)
- [Methionine deficiency co-treated with Choline deficiency co-treated with Folic Acid deficiency] results in decreased methylation of and results in increased expression of AP1S3 (PMID 20938992)
- [Methionine deficiency co-treated with Choline deficiency co-treated with Folic Acid deficiency] results in decreased methylation of AP1S3 gene (PMID 20938992)
- [Methionine deficiency co-treated with Choline deficiency co-treated with Folic Acid deficiency] results in increased expression of AP1S3 mRNA (PMID 20938992)
- [Methionine deficiency co-treated with Choline deficiency co-treated with Folic Acid deficiency] results in decreased methylation of AP3B1 gene (PMID 20938992)
- [Methionine deficiency co-treated with Choline deficiency co-treated with Folic Acid deficiency] results in decreased methylation of and results in increased expression of AP3M2 (PMID 20938992)
- [Methionine deficiency co-treated with Choline deficiency co-treated with Folic Acid deficiency] results in decreased methylation of AP3M2 gene (PMID 20938992)
- [Methionine deficiency co-treated with Choline deficiency co-treated with Folic Acid deficiency] results in increased expression of AP3M2 mRNA (PMID 20938992)
- [Methionine deficiency co-treated with Choline deficiency co-treated with Folic Acid deficiency] results in decreased methylation of AP4E1 gene (PMID 20938992)
- [Methionine deficiency co-treated with Choline deficiency co-treated with Folic Acid deficiency] results in increased expression of APAF1 mRNA (PMID 20938992)
- [Methionine deficiency co-treated with Choline deficiency co-treated with Folic Acid deficiency] results in increased methylation of APAF1 gene (PMID 20938992)
- [Methionine deficiency co-treated with Choline deficiency co-treated with Folic Acid deficiency] results in increased expression of APBB1IP mRNA (PMID 20938992)
- [Methionine deficiency co-treated with Choline deficiency co-treated with Folic Acid deficiency] results in increased expression of APCDD1 mRNA (PMID 20938992)
- [Methionine deficiency co-treated with Choline deficiency co-treated with Folic Acid deficiency] results in increased expression of APCS mRNA (PMID 20938992)
- [Methionine deficiency co-treated with Choline deficiency] results in increased expression of APEX1 mRNA (PMID 25690533)
- [Methionine deficiency co-treated with Choline deficiency] results in increased expression of APEX1 protein (PMID 25690533)
- [Methionine deficiency co-treated with Choline deficiency co-treated with Folic Acid deficiency] results in decreased expression of APH1A mRNA (PMID 20938992)
- [Methionine deficiency co-treated with Choline deficiency co-treated with Folic Acid deficiency] results in decreased methylation of and results in increased expression of APH1B (PMID 20938992)
- [Methionine deficiency co-treated with Choline deficiency co-treated with Folic Acid deficiency] results in increased expression of APH1B mRNA (PMID 20938992)
- [Methionine deficiency co-treated with Choline deficiency co-treated with Folic Acid deficiency] results in increased methylation of APH1B gene (PMID 20938992)
- [Dietary Fats co-treated with Choline deficiency] results in increased expression of APOA4 mRNA (PMID 29246445)
- [Methionine deficiency co-treated with Choline deficiency co-treated with Folic Acid deficiency] results in increased expression of APOA4 mRNA (PMID 20938992)
- PANX1 gene mutant form inhibits the reaction [[Dietary Fats co-treated with Choline deficiency] results in increased expression of APOA4 mRNA] (PMID 29246445)
- [3,4,5,3',4'-pentachlorobiphenyl co-treated with Methionine deficiency co-treated with Choline deficiency] results in decreased expression of APOB mRNA (PMID 28973532)
- [Choline deficiency co-treated with Methionine deficiency] results in increased expression of APOB mRNA (PMID 25178843)
- chrysin inhibits the reaction [[Methionine deficiency co-treated with Choline deficiency] results in decreased expression of APOB mRNA] (PMID 32220030)
- chrysin inhibits the reaction [[Methionine deficiency co-treated with Choline deficiency] results in decreased expression of APOB protein] (PMID 32220030)
- [Methionine deficiency co-treated with Choline deficiency] results in decreased expression of APOB mRNA (PMID 28973532, 32220030)
- [Methionine deficiency co-treated with Choline deficiency] results in decreased expression of APOB protein (PMID 32220030)
- [Methionine deficiency co-treated with Choline deficiency co-treated with Folic Acid deficiency] results in increased expression of APOBR mRNA (PMID 20938992)
- alisol B 23-acetate inhibits the reaction [[Methionine deficiency co-treated with Choline deficiency] results in decreased expression of APOC2 mRNA] (PMID 27773935)
- Chenodeoxycholic Acid inhibits the reaction [[Methionine deficiency co-treated with Choline deficiency] results in decreased expression of APOC2 mRNA] (PMID 27773935)
- [Methionine deficiency co-treated with Choline deficiency] results in decreased expression of APOC2 mRNA (PMID 27773935)
- alisol A 24-acetate inhibits the reaction [[Methionine deficiency co-treated with Choline deficiency] results in increased expression of APOC3 mRNA] (PMID 27773935)
- Chenodeoxycholic Acid inhibits the reaction [[Methionine deficiency co-treated with Choline deficiency] results in increased expression of APOC3 mRNA] (PMID 27773935)
- [Methionine deficiency co-treated with Choline deficiency] results in increased expression of APOC3 mRNA (PMID 27773935)
- [APP protein mutant form co-treated with PSEN1 protein mutant form] results in decreased abundance of Choline (PMID 39172838)
- [Methionine deficiency co-treated with Choline deficiency co-treated with Folic Acid deficiency] results in increased expression of APP mRNA (PMID 20938992)
- PF-06840003 inhibits the reaction [[APP protein mutant form co-treated with PSEN1 protein mutant form] results in decreased abundance of Choline] (PMID 39172838)
- [Methionine deficiency co-treated with Choline deficiency co-treated with Folic Acid deficiency] results in decreased methylation of APPL2 gene (PMID 20938992)
- [Methionine deficiency co-treated with Choline deficiency co-treated with Folic Acid deficiency] results in increased expression of AQP3 mRNA (PMID 20938992)
- [Methionine deficiency co-treated with Choline deficiency co-treated with Folic Acid deficiency] results in increased expression of AQP4 mRNA (PMID 20938992)
- [Methionine deficiency co-treated with Choline deficiency co-treated with Folic Acid deficiency] results in increased expression of AQP5 mRNA (PMID 20938992)
- [Methionine deficiency co-treated with Choline deficiency co-treated with Folic Acid deficiency] results in increased expression of AQP7 mRNA (PMID 20938992)
- [Methionine deficiency co-treated with Choline deficiency co-treated with Folic Acid deficiency] results in decreased expression of AQP9 mRNA (PMID 20938992)
- [Methionine deficiency co-treated with Choline deficiency co-treated with Folic Acid deficiency] results in decreased expression of AR mRNA (PMID 20938992)
- [Methionine deficiency co-treated with Choline deficiency co-treated with Folic Acid deficiency] results in increased methylation of ARC gene (PMID 20938992)
- [Methionine deficiency co-treated with Choline deficiency co-treated with Folic Acid deficiency] results in increased expression of AREG mRNA (PMID 20938992)
- [Methionine deficiency co-treated with Choline deficiency] results in increased expression of AREG mRNA (PMID 22915297)
- Quercetin inhibits the reaction [[Methionine deficiency co-treated with Choline deficiency] results in increased expression of AREG mRNA] (PMID 22915297)
- [Methionine deficiency co-treated with Choline deficiency co-treated with Folic Acid deficiency] results in decreased methylation of ARF1 gene (PMID 20938992)
- [Methionine deficiency co-treated with Choline deficiency co-treated with Dietary Fats] affects the expression of ARG1 mRNA (PMID 31678261)
- [mifobate co-treated with Methionine deficiency co-treated with Choline deficiency co-treated with Dietary Fats] affects the expression of ARG1 mRNA (PMID 31678261)
- Rosiglitazone affects the reaction [[Methionine deficiency co-treated with Choline deficiency co-treated with Dietary Fats] affects the expression of ARG1 mRNA] (PMID 31678261)
- [Methionine deficiency co-treated with Choline deficiency co-treated with Folic Acid deficiency] results in increased expression of ARHGAP10 mRNA (PMID 20938992)
- [Methionine deficiency co-treated with Choline deficiency co-treated with Folic Acid deficiency] results in increased expression of ARHGAP15 mRNA (PMID 20938992)
- [Methionine deficiency co-treated with Choline deficiency co-treated with Folic Acid deficiency] results in increased expression of ARHGAP22 mRNA (PMID 20938992)
- [Methionine deficiency co-treated with Choline deficiency co-treated with Folic Acid deficiency] results in increased expression of ARHGAP25 mRNA (PMID 20938992)
- [Methionine deficiency co-treated with Choline deficiency co-treated with Folic Acid deficiency] results in decreased expression of ARHGAP26 mRNA (PMID 20938992)
- [Methionine deficiency co-treated with Choline deficiency co-treated with Folic Acid deficiency] results in increased expression of ARHGAP30 mRNA (PMID 20938992)
- [Methionine deficiency co-treated with Choline deficiency co-treated with Folic Acid deficiency] results in decreased methylation of ARHGAP31 gene (PMID 20938992)
- [Methionine deficiency co-treated with Choline deficiency co-treated with Folic Acid deficiency] results in increased expression of ARHGAP9 mRNA (PMID 20938992)
- [Methionine deficiency co-treated with Choline deficiency co-treated with Folic Acid deficiency] results in increased expression of ARHGDIA mRNA (PMID 20938992)
- [Methionine deficiency co-treated with Choline deficiency co-treated with Folic Acid deficiency] results in increased expression of ARHGEF2 mRNA (PMID 20938992)
- [Methionine deficiency co-treated with Choline deficiency co-treated with Folic Acid deficiency] results in increased expression of ARHGEF6 mRNA (PMID 20938992)
- [Methionine deficiency co-treated with Choline deficiency co-treated with Folic Acid deficiency] results in increased expression of ARHGEF7 mRNA (PMID 20938992)
- [Methionine deficiency co-treated with Choline deficiency co-treated with Folic Acid deficiency] results in decreased methylation of ARID1A gene (PMID 20938992)
- [Methionine deficiency co-treated with Choline deficiency co-treated with Folic Acid deficiency] results in increased methylation of and results in decreased expression of ARID1B (PMID 20938992)
- [Methionine deficiency co-treated with Choline deficiency co-treated with Folic Acid deficiency] results in increased methylation of ARID1B gene (PMID 20938992)
- [Methionine deficiency co-treated with Choline deficiency co-treated with Folic Acid deficiency] results in decreased methylation of and results in increased expression of ARID3A (PMID 20938992)
- [Methionine deficiency co-treated with Choline deficiency co-treated with Folic Acid deficiency] results in decreased methylation of ARID3A gene (PMID 20938992)
- [Methionine deficiency co-treated with Choline deficiency co-treated with Folic Acid deficiency] results in increased expression of ARID3A mRNA (PMID 20938992)
- [Methionine deficiency co-treated with Choline deficiency co-treated with Folic Acid deficiency] results in decreased methylation of ARID4A gene (PMID 20938992)
- [Methionine deficiency co-treated with Choline deficiency co-treated with Folic Acid deficiency] results in decreased methylation of ARL10 gene (PMID 20938992)
- [Methionine deficiency co-treated with Choline deficiency co-treated with Folic Acid deficiency] results in increased expression of ARL11 mRNA (PMID 20938992)
- [Methionine deficiency co-treated with Choline deficiency co-treated with Folic Acid deficiency] results in decreased methylation of ARL2 gene (PMID 20938992)
- [Methionine deficiency co-treated with Choline deficiency co-treated with Folic Acid deficiency] results in decreased methylation of ARL4A gene (PMID 20938992)
- [Methionine deficiency co-treated with Choline deficiency co-treated with Folic Acid deficiency] results in increased expression of ARL4C mRNA (PMID 20938992)
- [Methionine deficiency co-treated with Choline deficiency co-treated with Folic Acid deficiency] results in increased expression of ARL5C mRNA (PMID 20938992)
- [Methionine deficiency co-treated with Choline deficiency co-treated with Folic Acid deficiency] results in decreased methylation of ARL6IP4 gene (PMID 20938992)
- [Methionine deficiency co-treated with Choline deficiency co-treated with Folic Acid deficiency] results in decreased methylation of ARL8A gene (PMID 20938992)
- [Methionine deficiency co-treated with Choline deficiency co-treated with Folic Acid deficiency] results in increased methylation of ARMC1 gene (PMID 20938992)
- [Methionine deficiency co-treated with Choline deficiency co-treated with Folic Acid deficiency] results in increased expression of ARMCX3 mRNA (PMID 20938992)
- [Methionine deficiency co-treated with Choline deficiency co-treated with Folic Acid deficiency] results in decreased methylation of and results in increased expression of ARMCX5 (PMID 20938992)
- [Methionine deficiency co-treated with Choline deficiency co-treated with Folic Acid deficiency] results in decreased methylation of ARMCX5 gene (PMID 20938992)
- [Methionine deficiency co-treated with Choline deficiency co-treated with Folic Acid deficiency] results in increased expression of ARMCX5 mRNA (PMID 20938992)
- [Methionine deficiency co-treated with Choline deficiency co-treated with Folic Acid deficiency] results in decreased methylation of ARNT2 gene (PMID 20938992)
- [Methionine deficiency co-treated with Choline deficiency co-treated with Folic Acid deficiency] results in decreased methylation of ARPC5L gene (PMID 20938992)
- [Methionine deficiency co-treated with Choline deficiency co-treated with Folic Acid deficiency] results in decreased expression of ARRDC2 mRNA (PMID 20938992)
- [Methionine deficiency co-treated with Choline deficiency co-treated with Folic Acid deficiency] results in increased expression of ARSG mRNA (PMID 20938992)
- [Methionine deficiency co-treated with Choline deficiency co-treated with Folic Acid deficiency] results in increased expression of ART4 mRNA (PMID 20938992)
- [Methionine deficiency co-treated with Choline deficiency co-treated with Folic Acid deficiency] results in decreased methylation of ARVCF gene (PMID 20938992)
